Tea
Danio rerio, Comparative Toxicogenomics Database, MeSH D013662

Tea results in decreased expression of mRNA:
- ventx, vox, wnt11, wnt5b, wnt8a (PMID 35982029)

Effects on cell and tissue processes:
- Tea affects actin cytoskeleton organization, in Embryo, Nonmammalian (PMID 35982029)
- Tea affects cell migration, in Embryo, Nonmammalian (PMID 35982029)
- Tea affects dorsal/ventral pattern formation, in Embryo, Nonmammalian (PMID 35982029)
- Tea affects embryo development, in Embryo, Nonmammalian (PMID 35982029)
- [Tea affects embryo development] which results in decreased epiboly, in Embryo, Nonmammalian (PMID 35982029)
- Tea results in decreased epiboly, in Embryo, Nonmammalian (PMID 35982029)
- [Tea results in decreased epiboly] which affects gastrulation, in Embryo, Nonmammalian (PMID 35982029)
- Tea affects gastrulation, in Embryo, Nonmammalian (PMID 35982029)
